Candidate Homo sapiens genes, from OCR of the figure and alias matching: CXCL1, CXCL2, CXCL10, CXCL9, CXCL6, CXCL11, CXCL5, CXCL14, CXCL3, CXCL8, PF4, PPBP, CXCL12, CXCL13, RASA1

Caption: scRNA-seq Profiles Reveal Clinical-State Specific Features of the Tumor Cellular EcosystemFeatures common to all time points are shown in the top-left quadrant and include the presence of multiple oncogenic drivers (1). Features shared in RD and PD are shown in the top-right quadrant and include various invasive signaling pathways (2). Features unique at RD, shown in the bottom-right quadrant, include the Alveolar signature (3) and increased T cell fraction (4). Features unique to PD, shown in the bottom-left quadrant, include upregulation of the plasminogen activation pathway (5), expression of gap-junction proteins (6), loss of tumor suppressor genes (7), expression of pro-inflammatory chemokines (8), increased Treg population (9), and increased kynurenine signature expression (10).
Paper: Therapy-Induced Evolution of Human Lung Cancer Revealed by Single-Cell RNA Sequencing. Ashley Maynard, et al. Cell. 2020 Sep 3;182(5):1232-1251.e22. PMC7484178, F6
Pathway figure: scRNA-seq Profiles Reveal Clinical-State Specific Features of the Tumor Cellular EcosystemFeatures common to all time points are shown in the top-left quadrant and include the presence of multiple oncogenic drivers (1)
